RFX3 (regulatory factor X3)
Homo sapiens, CollecTRI2

Regulator class: DNA-binding transcription factor
Content: signed links from curated resources and from text mining of abstracts (ExTRI2); counts in brackets are statements of an increase or a decrease

Activated targets (6):
- FOXJ1 (forkhead box J1): ExTRI2; PMID 19671664, 23822649
- FGF8 (fibroblast growth factor 8): ExTRI2; PMID 22479201
- PROX1 (prospero homeobox 1): ExTRI2 (2 up, 0 down); PMID 35416616
- ODF2 (outer dense fiber of sperm tails 2): ExTRI2; PMID 23458833
- GCK (glucokinase): ExTRI2, GEREDB (3 up, 0 down); PMID 20413507
- SLC2A2 (solute carrier family 2 member 2): ExTRI2 (3 up, 0 down); PMID 20413507

Repressed targets (3):
- SLIT1 (slit guidance ligand 1): ExTRI2; PMID 25631876
- MAP1A (microtubule associated protein 1A): TRRUST; PMID 12411430
- NTN1 (netrin 1): ExTRI2; PMID 25631876

Targets with no sign in the literature, given a positive sign by the database's default rules (7):
- DCDC2 (doublecortin domain containing 2): ExTRI2; PMID 27451412
- DYNC2LI1 (dynein cytoplasmic 2 light intermediate chain 1): ExTRI2; PMID 15121860
- FGF1 (fibroblast growth factor 1): ExTRI2, TRRUST; PMID 22415835
- GFI1 (growth factor independent 1 transcriptional repressor): ExTRI2; PMID 20413507
- GLI3 (GLI family zinc finger 3): ExTRI2; PMID 22479201
- IL5RA (interleukin 5 receptor subunit alpha): TRRUST; PMID 10330134, 10706293
- RMND1 (required for meiotic nuclear division 1 homolog): ExTRI2; PMID 31237926
